Disease: Systemic sclerosis
KEGG disease H01492
Also called: Systemic scleroderma
Category: Immune system disease; Skin disease

Systemic sclerosis (scleroderma) is an autoimmune disease that is characterized by fibrosis of the skin and major internal organs. The core symptoms of this disease are Raynaud's phenomenon, skin thickening, Nail-fold capillary, and serum autoantibody production. Systemic sclerosis can manifest as either the diffuse or the limited variant, distinguished by the degree and the extent of cutaneous sclerosis. A highly variable clinical course exists that spans from mild and subtle findings to aggressive life-threatening multisystem disease. Anti-nuclear antibodies (ANA) are present in more than 90% of patients, and these ANA react against various intracellular components. However, one patient rarely has two or more types of ANA. The particular ANA types are often indicative of clinical features, disease course and overall severity. At present, there is no treatment that has been proven to modify the overall disease course, but therapy that targets specific organ involvement early before irreversible damage occurs does improve both quality of life and survival. Although the precise pathogenesis of this disease remains unknown, the consensus is that it is triggered in genetically-susceptible individuals by exposure to specific environmental agents.

Drugs:
  Tocilizumab

Classification:
  Human diseases in ICD-11 classification > 04 Diseases of the immune system > Nonorgan specific systemic autoimmune disorders > 4A42  Systemic sclerosis

Comment:
  CREST syndrome is the limited cutaneous form of systemic sclerosis.

Cross-references:
  ICD-11: 4A42
  MeSH: D012595
  OMIM: 181750

References:
  Hamaguchi Y. Autoantibody profiles in systemic sclerosis: predictive value for clinical evaluation and prognosis. J Dermatol 37:42-53 (2010) PMID:20175839 [marker]
  Korman BD and Criswell LA. Recent advances in the genetics of systemic sclerosis: toward biological and clinical significance. Curr Rheumatol Rep 17:21 (2015) doi:10.1007/s11926-014-0484-x
  Murdaca G et al. Genetic factors and systemic sclerosis. Autoimmun Rev 15:427-32 (2016) doi:10.1016/j.autrev.2016.01.016
  Arnson Y et al. The role of infections in the immunopathogensis of systemic sclerosis--evidence from serological studies. Ann N Y Acad Sci 1173:627-32 (2009) PMID:19758208 [env_factor]
  Poormoghim H et al. Cyclophosphamide for scleroderma lung disease: a systematic review and meta-analysis. Rheumatol Int 32:2431-44 (2012) PMID:21691743 [drug]
  Carlson DA et al. Advances in the evaluation and management of esophageal disease of systemic sclerosis. Curr Rheumatol Rep 17:475 (2015) PMID:25475597 [drug]
  Murdaca G et al. Current therapies for the treatment of systemic sclerosis-related pulmonary arterial hypertension: efficacy and safety. Expert Opin Drug Saf 13:295-305 (2014) PMID:24387049 [drug]
  Bussone G et al. The scleroderma kidney: progress in risk factors, therapy, and prevention. Curr Rheumatol Rep 13:37-43 (2011) PMID:21061100 [drug]
  Shetty N and Derk CT. Endothelin receptor antagonists as disease modifiers in systemic sclerosis. Inflamm Allergy Drug Targets 10:19-26 (2011) PMID:21184655 [drug]
